Possible Homo sapiens genes, matched automatically to the figure's text: SRC, RAN, AGO2

Caption: miR-222 transcription is increased via the PKC and PI3K pathways and partially via the MAPK pathway. The pri(mary)-miR-222 transcript is cleaved by the RNAse II enzyme Drosha into a hairpin structure (pre-miR-222) which is transported from the nucleus to the cytoplasm via exportin-5. Pre-miR-222 is cleaved by a second RNase II enzyme, Dicer, into mature miR-222 which associates with RISC to target imperfect complementary mRNA sequences. Mature miR-222 inhibits the translation of p27 which increases cell migration and epithelial mesenchymal transition in AGSGR cells.
Paper: Gastrin-induced miR-222 promotes gastric tumor development by suppressing p27kip1. Katie A. Lloyd, et al. Oncotarget. 2016 Jul 19;7(29):45462-45478. PMC5216734, F8
Pathway figure: Gastrin-induced miR-222 promotes gastric tumor development by suppressing p27kip1
